Organism: Prochlorococcus marinus (strain MIT 9303)

Member: Anhydro-N-acetylmuramic acid kinase, gene anmK (P9303_02531), UniProt A2C698, EC 2.7.1.170
  1,6-anhydro-N-acetyl-beta-muramate + ATP + H2O = N-acetyl-D-muramate 6-phosphate + ADP + H(+) [RHEA:24952]
  Evidence for the pathway: by sequence model

Pathway: 1,6-anhydro-N-acetylmuramate degradation (amino-sugar metabolism) in Prochlorococcus marinus (strain MIT 9303).
